Pathway figure: Signal transduction mechanisms implicated in leptin action
Paper: The action of leptin in the ventral tegmental area to decrease food intake is dependent on Jak-2 signaling. Gregory J. Morton, et al. Am J Physiol Endocrinol Metab. 2009 Jul;297(1):E202-E210. PMC2711664, Fig. 1
Automatic matches of the figure's words to Homo sapiens gene names (unchecked): MTOR, JAK2, STAT3

Caption: Signal transduction mechanisms implicated in leptin action. Leptin binding activates Janus kinase (Jak-2) that leads to the binding of and tyrosine phosphorylation of signal transducer and activator of transcription (STAT3). In addition, leptin receptor signaling can activate the insulin receptor substrate (IRS)-phosphatidylinositol 3-kinase [PI 3-kinase (PI3K)] pathway and mammalian target of rapamycin (mTOR) signaling via protein kinase B (Akt).
